Acot7 (MGI:MGI:1917275)
GO-CAM causal activity model. Organism: Mus musculus.

Annotated activities:
- Acot7 has long-chain fatty acyl-CoA hydrolase activity [PMID 11834298]
- Acot7 acts causally upstream of or within fatty acid catabolic process [PMID 11834298]
Other statements:
- Acot7 (located in cell body (part of neuron)) [PMID 11834298]
- Acot7 (located in cytoplasm) [PMID 18324622]
- Acot7 (located in cytosol) [PMID 11834298]
- Acot7 (located in neuron projection (part of neuron)) [PMID 11834298]